Hydroxyindoleacetic Acid
Rattus norvegicus, Comparative Toxicogenomics Database, MeSH D006897

Interactions in context:
- [Albuterol binds to and results in increased activity of ADRB2 protein] which results in increased abundance of Hydroxyindoleacetic Acid (PMID 2463453)
- [MAOA protein results in increased hydroxylation of Serotonin] which results in increased chemical synthesis of Hydroxyindoleacetic Acid (PMID 32243540)

Effects on cell and tissue processes:
- [[Selenium deficiency co-treated with T-2 Toxin] affects heterocycle metabolic process] which results in decreased abundance of Hydroxyindoleacetic Acid, in Heart (PMID 38796086)
- [Acyclovir affects indole-containing compound metabolic process] which affects the metabolism of and results in increased abundance of Hydroxyindoleacetic Acid, in Prosencephalon (PMID 18665439)
- [Benzo(a)pyrene affects indole metabolic process] which results in decreased abundance of Hydroxyindoleacetic Acid, in Lung (PMID 36736873)
- [Cisplatin affects regulation of metabolic process] which results in decreased abundance of Hydroxyindoleacetic Acid, in Kidney (PMID 31926187)
- [Fusaric Acid results in decreased serotonin biosynthetic process] which results in increased abundance of Hydroxyindoleacetic Acid, in Brain, Hippocampus (PMID 31150628)
- Glycyrrhizic Acid inhibits the reaction [[Fusaric Acid results in decreased serotonin biosynthetic process] which results in increased abundance of Hydroxyindoleacetic Acid], in Brain, Hippocampus (PMID 31150628)
- [2,4,5,2',4',5'-hexachlorobiphenyl results in increased serotonin catabolic process] which results in increased abundance of Hydroxyindoleacetic Acid, in Brain (PMID 26215117)
- [Acyclovir results in decreased serotonin catabolic process] which results in decreased chemical synthesis of Hydroxyindoleacetic Acid, in Prosencephalon (PMID 18665439)
- [amitraz results in decreased serotonin catabolic process] which results in decreased abundance of Hydroxyindoleacetic Acid, in Prefrontal Cortex (PMID 28463726)
- [amitraz results in decreased serotonin catabolic process] which results in decreased abundance of Hydroxyindoleacetic Acid, in Corpus Striatum (PMID 28463726)
- [amitraz results in decreased serotonin catabolic process] which results in decreased abundance of Hydroxyindoleacetic Acid, in Hippocampus (PMID 28463726)
- Tamoxifen inhibits the reaction [[amitraz results in decreased serotonin catabolic process] which results in decreased abundance of Hydroxyindoleacetic Acid], in Prefrontal Cortex (PMID 28463726)
- Tamoxifen inhibits the reaction [[amitraz results in decreased serotonin catabolic process] which results in decreased abundance of Hydroxyindoleacetic Acid], in Corpus Striatum (PMID 28463726)
- Tamoxifen inhibits the reaction [[amitraz results in decreased serotonin catabolic process] which results in decreased abundance of Hydroxyindoleacetic Acid], in Hippocampus (PMID 28463726)
- [Tamoxifen results in increased serotonin catabolic process] which results in increased abundance of Hydroxyindoleacetic Acid, in Prefrontal Cortex (PMID 28463726)
- [Tamoxifen results in increased serotonin catabolic process] which results in increased abundance of Hydroxyindoleacetic Acid, in Corpus Striatum (PMID 28463726)
- [Tamoxifen results in increased serotonin catabolic process] which results in increased abundance of Hydroxyindoleacetic Acid, in Hippocampus (PMID 28463726)
- [Air Pollutants, Occupational results in increased serotonin metabolic process] which results in decreased abundance of Hydroxyindoleacetic Acid, in Olfactory Bulb (PMID 33141058)
- cerebrolysin inhibits the reaction [[Reserpine affects serotonin metabolic process] which results in increased abundance of Hydroxyindoleacetic Acid], in Cerebral Cortex (PMID 33279466)
- cerebrolysin inhibits the reaction [[Reserpine affects serotonin metabolic process] which results in increased abundance of Hydroxyindoleacetic Acid], in Hippocampus (PMID 33279466)
- [[cyhalothrin affects serotonin metabolic process] which results in decreased abundance of Serotonin metabolite] which results in decreased abundance of Hydroxyindoleacetic Acid, in Corpus Striatum (PMID 36126889)
- [[cyhalothrin affects serotonin metabolic process] which results in decreased abundance of Serotonin metabolite] which results in decreased abundance of Hydroxyindoleacetic Acid, in Hippocampus (PMID 36126889)
- [[cyhalothrin affects serotonin metabolic process] which results in decreased abundance of Serotonin metabolite] which results in decreased abundance of Hydroxyindoleacetic Acid, in Prefrontal Cortex (PMID 36126889)
- [[cyhalothrin affects serotonin metabolic process] which results in decreased abundance of Serotonin metabolite] which results in decreased abundance of Hydroxyindoleacetic Acid, in Hypothalamus (PMID 36126889)
- [[cyhalothrin affects serotonin metabolic process] which results in decreased abundance of Serotonin metabolite] which results in decreased abundance of Hydroxyindoleacetic Acid, in Mesencephalon (PMID 36126889)
- [Fluoxetine affects serotonin metabolic process] which results in decreased abundance of Hydroxyindoleacetic Acid, in Pituitary Gland (PMID 26746107)
- [Fluoxetine affects serotonin metabolic process] which results in increased abundance of Hydroxyindoleacetic Acid, in Ovary (PMID 26746107)
- Fluoxetine inhibits the reaction [[Reserpine affects serotonin metabolic process] which results in increased abundance of Hydroxyindoleacetic Acid], in Cerebral Cortex (PMID 33279466)
- Fluoxetine inhibits the reaction [[Reserpine affects serotonin metabolic process] which results in increased abundance of Hydroxyindoleacetic Acid], in Hippocampus (PMID 33279466)
- [Reserpine affects serotonin metabolic process] which results in increased abundance of Hydroxyindoleacetic Acid, in Cerebral Cortex (PMID 33279466)
- [Reserpine affects serotonin metabolic process] which results in increased abundance of Hydroxyindoleacetic Acid, in Hippocampus (PMID 33279466)
- [Indomethacin affects tryptophan metabolic process] which results in decreased abundance of Hydroxyindoleacetic Acid, in Kidney (PMID 36868495)
